Possible Homo sapiens genes, matched automatically to the figure's text: ADCYAP1R1, PLCB3, PLCB4, PLCG1, PLCB1, PLCE1, PLCD4, PLCD3, PLCB2, PLCD1, PLCG2, PLCZ1, ADCY2, ADCY3, ADCY5, ADCY6, ADCY8, ADCY9, ADCY10, ADCY4, ADCY1, ADCY7, PIK3CA, PIK3CG, PIK3R3, PIK3R4, PIK3CB, PIK3CD, PIK3R5, PIK3R6, PRKCA, PRKCE, PRKCG, PRKCH, PRKCQ, PRKCB, PRKCD, PRKCI, PRKCZ, PRKD3, PRKACG, PRKAR1A, PRKAR2A, PRKAR2B, PRKACA, PRKACB, PRKAR1B, AKT2, AKT3, AKT1, MAPK14, MAPK3, MAPK8, MAPK11, MAPK13, MAPK12, MAPK1, MAPK9, MAPK10, MAK, BCL2, FOS

Caption: Schematic representation of the molecular mechanisms involved in PAC1R mediated anti-apoptotic effect. The stimulation of PAC1R activates protein kinase A (PKA) cascade signaling, leading to extracellular signal-regulated kinase (ERK) phosphorylation. Activated ERK induces the transcription of neuroprotective genes such as c-fos and Bcl-2, which finally inhibits the mitochondrial apoptotic pathway and blocks pro-caspase-3 activation. The inhibitory effect of the PACAP-PAC1R system on pro-caspase-3 cleavage can be induced via additional phosoholipase C (PLC)/protein kinase C (PKC) pathway. Moreover, PAC1R can also activate phosphatidylinositol 3 kinase (PI3K)/Akt system and promote neuronal survival to counteract the apoptotic process.
Paper: Protective Effects of Pituitary Adenylate Cyclase-Activating Polypeptide and Vasoactive Intestinal Peptide Against Cognitive Decline in Neurodegenerative Diseases. Irene Solés-Tarrés, et al. Front Cell Neurosci. 2020;14:221. PMC7380167, F2
Pathway figure: Molecular mechanisms involved in PAC1R mediated anti-apoptotic effect
